MNXR172348: meprin A

Reaction: Arg-Pro-Pro-Gly-Phe + Thr-Pro-Phe-Arg = Arg-Pro-Pro-Gly-Phe-Thr-Pro-Phe-Arg + H2O
Not balanced or not checked.
Compounds:
- Arg-Pro-Pro-Gly-Phe (MNXM1099803; sabiorkM:30310)
- Thr-Pro-Phe-Arg (MNXM1099814; sabiorkM:30321)
- Arg-Pro-Pro-Gly-Phe-Thr-Pro-Phe-Arg (MNXM1099815; sabiorkM:30322)
- H2O (WATER; mnx:WATER), H2O, charge 0, SMILES [H]O[H]
EC numbers: 3.4.24.18 (meprin A)

The same reaction in each source database:
- SABIO-RK 14489: H2O + Arg-Pro-Pro-Gly-Phe-Thr-Pro-Phe-Arg = Arg-Pro-Pro-Gly-Phe + Thr-Pro-Phe-Arg
